A lipid-related gene of Saccharomyces cerevisiae S288c (LIPID MAPS Proteome Database).

EC Number: 2.4.1.198
Catalytic Activity: UDP-N-acetyl-D-glucosamine + 1-phosphatidyl- 1D-myo-inositol = UDP + 6-(N-acetyl-alpha-D-glucosaminyl)-1- phosphatidyl-1D-myo-inositol.
Enzyme Regulation: Inhibited by Ras, probably via the interaction between RAS2 and ERI1
Enzyme Regulation: Inhibited by Ras, probably via the interaction between RAS2 and ERI1. {ECO:0000269 PubMed:15163411}.
Function: Catalytic subunit in the complex catalyzing the transfer of N-acetylglucosamine from UDP-N-acetylglucosamine to phosphatidylinositol, the first step of GPI biosynthesis
Function: Catalytic subunit in the complex catalyzing the transfer of N-acetylglucosamine from UDP-N-acetylglucosamine to phosphatidylinositol, the first step of GPI biosynthesis. {ECO:0000269 PubMed:10970797, ECO:0000269 PubMed:7768896}.
Pathway: Glycolipid biosynthesis; glycosylphosphatidylinositol- anchor biosynthesis.
Similarity: Belongs to the glycosyltransferase group 1 family. Glycosyltransferase 4 subfamily
Similarity: Belongs to the glycosyltransferase group 1 family. Glycosyltransferase 4 subfamily. {ECO:0000305}.
Subcellular Location: Endoplasmic reticulum membrane {ECO:0000305}; Single-pass membrane protein .
Subcellular Location: Endoplasmic reticulum membrane {ECO:0000305}; Single-pass membrane protein {ECO:0000305}.
Subunit: Component of the phosphatidylinositol N- acetylglucosaminyltransferase complex composed of at least GPI1, GPI2, GPI3, GPI15, GPI19 and ERI1.
KEGG pathways: Glycosylphosphatidylinositol(GPI)-anchor biosynthesis; GPI-anchor biosynthesis, core oligosaccharide; Metabolic pathways
GO function: phosphatidylinositol N-acetylglucosaminyltransferase activity (IEA); UDP-glycosyltransferase activity (ISS)
GO process: GPI anchor biosynthetic process (ISS)
GO component: endoplasmic reticulum (IMP); glycosylphosphatidylinositol-N-acetylglucosaminyltransferase (GPI-GnT) complex (TAS); integral component of membrane (IEA)
Domains: Glycosyl transferase, family 1; PIGA, GPI anchor biosynthesis

This is SPT14, Spt14p (Saccharomyces cerevisiae S288c).